A biochemical reaction

[Equation]
Tryparedoxin + ROOH <=> Tryparedoxin disulfide + H2O + ROH

[Compounds]
- H2O (C00001, H2O)
- ROH (C01335, HOR)
- ROOH (C15498, HO2R)
- Tryparedoxin (C16663)
- Tryparedoxin disulfide (C16664)

[Substrate-product pairs]
- ROH / ROOH (RC01872)

[Pathways]
- Glutathione metabolism (map00480)
- Metabolic pathways (map01100)

Name of this reaction: tryparedoxin:hydroperoxide oxidoreductase
KEGG reaction R08360

[Enzymes]
- (EC 1.11.1.-)

[Orthologs]
- cytosolic tryparedoxin peroxidase, trypanosomatid typical 2-Cys peroxiredoxin (TRYP, K11185)
- mitochondrial tryparedoxin peroxidase, trypanosomatid typical 2-Cys peroxiredoxin (MTRYP, K11186)
- glutathione peroxidase-type tryparedoxin peroxidase (TDPX, K11207)
